TP53RK: innate immunity interactions
Curated in InnateDB. Organism: Homo sapiens.

Phosphorylation of TP53RK by AKT1 (phosphorylation reaction; AKT1 as enzyme, TP53RK as enzyme target). in-gel kinase assay, PMID 17712528; protein kinase assay, PMID 17712528